V-type proton ATPase subunit c'' (PPA1, YHR026W, UniProt P23968); also called V-ATPase subunit c'', V-ATPase 22 kDa proteolipid subunit, Vacuolar proton pump c'' subunit

Organism: Saccharomyces cerevisiae S288C
Location: Membrane; Multi-pass membrane protein
General function: Energy production and conversion
Specific function: Proton-conducting pore forming subunit of the membrane integral V0 complex of vacuolar ATPase. V-ATPase is responsible for acidifying a variety of intracellular compartments in eukaryotic cells

Gene Ontology:
Component: macromolecular complex; protein complex; proton-transporting two-sector ATPase complex, proton-transporting domain; proton-transporting V-type ATPase, V0 domain
Function: cation transmembrane transporter activity; inorganic cation transmembrane transporter activity; monovalent inorganic cation transmembrane transporter activity; hydrogen ion transmembrane transporter activity; transporter activity; transmembrane transporter activity; substrate-specific transmembrane transporter activity; ion transmembrane transporter activity
Process: nitrogen compound metabolic process; cellular nitrogen compound metabolic process; nucleobase, nucleoside, nucleotide and nucleic acid metabolic process; nucleobase, nucleoside and nucleotide metabolic process; nucleoside phosphate metabolic process; nucleotide metabolic process; purine nucleotide metabolic process; metabolic process; purine nucleotide biosynthetic process; purine nucleoside triphosphate biosynthetic process; purine ribonucleoside triphosphate biosynthetic process; ATP biosynthetic process; ATP synthesis coupled proton transport

References:
PMID 2139779, PMID 8091229, PMID 17322287, PMID 9030535, PMID 16847258